Curated chemical-gene interactions, Comparative Toxicogenomics Database
Organism: Rattus norvegicus

The compound binds to protein:
- Clcn1 (PMID 10217531)

Interactions in context:
- [Terbutaline results in increased activity of ADRB2 protein] which results in increased transport of the compound (PMID 20054151)
- [Gentamicins results in increased expression of and results in increased activity of CFTR protein mutant form] which results in increased export of the compound (PMID 17290305)
- 2-(4-chlorophenoxy)propionic acid affects the reaction [the compound binds to CLCN1 protein] (PMID 10217531)
- CLCN1 protein results in increased transport of the compound (PMID 10217531)
- [gamma-Aminobutyric Acid results in increased activity of [GABRA1 protein co-treated with GABRB2 protein co-treated with GABRG2 protein]] which results in increased transport of the compound (PMID 11123204)
- Topiramate inhibits the reaction [[gamma-Aminobutyric Acid results in increased activity of [GABRA1 protein co-treated with GABRB2 protein co-treated with GABRG2 protein]] which results in increased transport of the compound] (PMID 11123204)
- [gamma-Aminobutyric Acid results in increased activity of [GABRA2 protein co-treated with GABRB2 protein co-treated with GABRG2 protein]] which results in increased transport of the compound (PMID 11123204)
- Topiramate inhibits the reaction [[gamma-Aminobutyric Acid results in increased activity of [GABRA2 protein co-treated with GABRB2 protein co-treated with GABRG2 protein]] which results in increased transport of the compound] (PMID 11123204)
- [gamma-Aminobutyric Acid results in increased activity of [GABRA4 protein co-treated with GABRB2 protein co-treated with GABRG2 protein]] which results in increased transport of the compound (PMID 11123204)
- [gamma-Aminobutyric Acid results in increased activity of [GABRA6 protein co-treated with GABRB2 protein co-treated with GABRG2 protein]] which results in increased transport of the compound (PMID 11123204)
- Topiramate promotes the reaction [[gamma-Aminobutyric Acid results in increased activity of [GABRA6 protein co-treated with GABRB2 protein co-treated with GABRG2 protein]] which results in increased transport of the compound] (PMID 11123204)
- GH1 protein affects the transport of [Sodium co-treated with the compound] (PMID 18388193)
- pegvisomant inhibits the reaction [GH1 protein results in increased transport of [Sodium co-treated with the compound]] (PMID 18388193)
- IGF1 protein affects the transport of [Sodium co-treated with the compound] (PMID 18388193)
- the compound results in decreased activity of [SCNN1A protein binds to SCNN1B protein binds to SCNN1G protein] (PMID 15161604, 16027156)
- SLC12A5 protein results in increased export of the compound (PMID 18094240)
- the compound affects the reaction [SLC22A12 protein affects the transport of Uric Acid] (PMID 21074513)
- [Amiloride results in decreased activity of SLC9A2 protein] which results in decreased transport of the compound (PMID 10958346)
- [cariporide results in decreased activity of SLC9A2 protein] which results in decreased transport of the compound (PMID 10958346)

Effects on cell and tissue processes:
- the compound deficiency results in decreased cellular phosphate ion homeostasis, in Aorta, Muscle, Smooth, Vascular, Cells, Cultured (PMID 31886722)
- [the compound deficiency results in decreased cellular phosphate ion homeostasis] which results in decreased export of Phosphates, in Aorta, Muscle, Smooth, Vascular, Cells, Cultured (PMID 31886722)
- Atropine inhibits the reaction [[Dichlorvos affects chloride ion homeostasis] which results in increased abundance of the compound], in Liver (PMID 39733793)
- [Dexamethasone affects chloride ion homeostasis] which results in increased abundance of the compound, in Fetus, Hippocampus (PMID 35595036)
- [Dexamethasone affects chloride ion homeostasis] which results in increased abundance of the compound, in Hippocampus (PMID 35595036)
- [Dichlorvos affects chloride ion homeostasis] which results in increased abundance of the compound, in Liver (PMID 39733793)
- Dietary Fats promotes the reaction [[Permethrin affects chloride ion homeostasis] which results in decreased abundance of the compound], in Plasma (PMID 34224971)
- [Eugenol affects chloride ion homeostasis] which results in increased abundance of the compound, in Serum (PMID 39793947)
- [gelsenicine affects chloride ion homeostasis] which results in increased abundance of the compound, in Serum (PMID 35018838)
- Hesperidin inhibits the reaction [[Dichlorvos affects chloride ion homeostasis] which results in increased abundance of the compound], in Liver (PMID 39733793)
- [Permethrin affects chloride ion homeostasis] which results in decreased abundance of the compound, in Plasma (PMID 34224971)
- [Resveratrol results in decreased chloride ion homeostasis] which results in increased abundance of the compound, in Blood (PMID 25895148)
- [tebuconazole affects chloride ion homeostasis] which results in decreased abundance of the compound, in Serum (PMID 32735800)
- [[Zinc co-treated with Copper co-treated with Manganese co-treated with Potassium Dichromate co-treated with Nickel co-treated with Cadmium co-treated with Lead co-treated with Mercury] affects monoatomic ion homeostasis] which affects the abundance of the compound, in Serum (PMID 30090589)
- the compound inhibits the reaction [5-nitro-2-(3-phenylpropylamino)benzoic acid results in increased positive regulation of voltage-gated potassium channel activity involved in ventricular cardiac muscle cell action potential repolarization], in Heart Ventricles, Myocytes, Cardiac, Cells, Cultured (PMID 17303647)
- the compound deficiency inhibits the reaction [rutecarpine results in increased transepithelial chloride transport], in Colon, Intestinal Mucosa (PMID 18187619)

Compound: Chlorides (MeSH D002712)
